Kinetic measurements of one enzymatic reaction
Homo sapiens: Serine endopeptidases (EC 3.4.21), KLK6 (Q92876). Source: Substrate specificity of human kallikrein 6: salt and glycosaminoglycan activation effects (PMID 16321973).
  - forward direction; recombinant; pH 7.5, 37 °C; kcat/Km(2-Aminobenzoyl-KLRSPKQ-N-(2,4-dinitrophenyl)ethylenediamine) 1.09e+05 M^-1 s^-1, Km(2-Aminobenzoyl-KLRSPKQ-N-(2,4-dinitrophenyl)ethylenediamine) 1.01e-05 M, kcat 1.1 s^-1, concentration(unknown compound) 7.5e-09 to 1.5e-08 M, concentration(2-Aminobenzoyl-KLRSPKQ-N-(2,4-dinitrophenyl)ethylenediamine) 1e-07 to 1e-05 M
  - forward direction; recombinant; pH 9, 37 °C; concentration(unknown compound) 7.5e-09 to 1.5e-08 M, kcat/Km(2-Aminobenzoyl-KLRSPKQ-N-(2,4-dinitrophenyl)ethylenediamine) 2e+05 M^-1 s^-1, concentration(2-Aminobenzoyl-KLRSPKQ-N-(2,4-dinitrophenyl)ethylenediamine) 1e-07 to 1e-05 M, Km(2-Aminobenzoyl-KLRSPKQ-N-(2,4-dinitrophenyl)ethylenediamine) 2e-06 M, kcat 0.4 s^-1

Reaction: H2O + 2-Aminobenzoyl-KLRSPKQ-N-(2,4-dinitrophenyl)ethylenediamine <-> 2-Aminobenzoyl-KLR + SPKQ-N-(2,4-dinitrophenyl)ethylenediamine (SABIO-RK)